Impaired, urethral tube closure
Key event 2213, AOP-Wiki

Level of organisation: Organ
Component: process animal organ formation (GO:0048645), object urethra (UBERON:0000057), action abnormal
Upstream events: Decrease, dihydrotestosterone (DHT) levels
Downstream events: Hypospadias, increased
Taxa (evidence): Vertebrates (moderate)
Life stages: During development and at adulthood (moderate)
Sex: Unspecific (moderate)

Part of:
- Decreased, Chicken Ovalbumin Upstream Promoter Transcription Factor II (COUP-TFII) leads to Hypospadias, increased (AOP 527, as key event)

How it works:
The urethra is a tube that allows urine to pass from the bladder to the outside of the body. In males, semen passes through the urethra during sex. Abnormalities observed in urethra include narrowing, lengthening, shortening, tube formation, and connection to bladder. Failure of the urethral tube to properly close and abnormal urethra formation are indicative of improper organ formation during development (see Palermo et al. 2021 for review with focus on exposure to phthalates). Research in laboratory mammals has focused on the levels of steroid compounds necessary for proper reproductive development (Kim et al. 2010; Suzuki et al. 2015; Shi et al. 2024), and the targeted disruption by toxicants during different periods of development (Foster and Harris 2005; Welsh et al. 2008).

How it is measured or detected:
Histological observations are required to detect failure for the urethra to develop, as well as other abnormalities with the urethra and surrounding reproductive tissue.

Taxonomic applicability:
Life Stage: Problems first can be observed during gonad development, with adverse outcome manifesting in mature individuals.
Sex: Applies to both males and females.
Taxonomic: Most representative studies have been done in mammals (humans, lab mice, lab rats); plausible for all vertebrates.

References:
Foster, P.M.D. and Harris, M.W. 2005. Changes in Androgen-Mediated Reproductive Development in Male Rat Offspring Following Exposure to a Single Oral Dose of Flutamide at Different Gestational Ages. Toxicological Sciences 85: 1024–1032.
Kim, T.S., Jung, K.K., Kim, S.S., Kang, I.H., Baek, J.H., Nam, H.-S., Hong, S.-K., Lee, B.M., Hong, J.T., Oh, K.W., Kim, H.S., Han, S.Y., and Kang, T.S. 2010. Effects of in Utero Exposure to DI(n-Butyl) Phthalate on Development of Male Reproductive Tracts in Sprague-Dawley Rats. Journal of Toxicology and Environmental Health, Part A 73(21-22): 1544-1559.
Palermo, C.M., Foreman, J.E., Wikoff, D.S., and Lea, I. 2021. Development of a putative adverse outcome pathway network for male rat reproductive tract abnormalities with specific considerations for the androgen sensitive window of development. Current Research in Toxicology 2: 254–271.
Shi, B. He, E., Chang, K., Xu, G., Meng, Q., Xu, H., Chen, Z., Wang, X., Jia, M., Sun, W., Zhao, W., Zhao, H., Dong, L., and Cui, H. 2024. Genistein prevents the production of hypospadias induced by Di-(2-ethylhexyl) phthalate through androgen signaling and antioxidant response in rats. Journal of Hazardous Materials 466: 133537.
Suzuki, H., Suzuki, K., and Yamada, G. 2015. Systematic analyses of murine masculinization processes based on genital sex differentiation parameters. Development, Growth, and Differentiation 57: 639–647.
NOTE: Italics indicate edits from John Frisch